Organism: Homo sapiens

Receptors in cell-cell communication lists:
1. PRTG (Protogenin): listed by ConnectomeDB2025, LIANA consensus, connectomeDB2020; plasma membrane ligand; inferred from the human pair; PMID 20335479

Ligand: DNAJB11
Protein name: DnaJ homolog subfamily B member 11